# Peripheral Neuropathy
Organism: Homo sapiens
Source: DisGeNet, disease

Members (52):
ABCA1, ABCB1, ABCC1, ALOX12, ATF3, AURKA, CACNA1B, CASP9, CDKN2A, CPT1C, CSF3, CTLA4, CYP2C8, DAPK1, DPYD, DYNC1I1, ERCC1, ERCC3, ERCC4, GAN, GFAP, GJB3, GJE1, GLI1, GSTP1, ICAM1, IGF1, IGF1R, IL6, JUN, MBL2, MKI67, MMP3, MYO5A, MYOT, NEFH, NGF, NPY, PMP22, PNPLA6, PPARD, PRKCE, PSMB1, RHOBTB2, SERPINB2, SLC12A6, SOD2, SOX8, TCF4, TNFRSF10A
UCHL1, XK